Pathway figure: Stress response pathway in fission yeast
Paper: The Fission Yeast Mitotic Regulator win1+ Encodes an MAP Kinase Kinase Kinase That Phosphorylates and Activates Wis1 MAP Kinase Kinase in Response to High Osmolarity. Itaru Samejima, et al. Mol Biol Cell. 1998 Aug;9(8):2325-2335. PMC25494, Figure 7
Automatic matches of the figure's words to Homo sapiens gene names (unchecked): MAPK10, MAPK11, TYR, MAP2K6, MAPK8, MAP2K7, THRA, MAP2K5, MAP2K3, MAPK3, MAPK1, THRB, MAP2K4, MAPK12, MAPK9, MAPK13, MAPK14

Caption: Stress response pathway in fission yeast. Win1 MAPKKK phosphorylates Wis1 MAPKK in response to high osomolarity. Heat and oxidative stresses activate the pathway independently of Win1 and Wis4 MAPKKKs (). Spc1 is also known as StyI or Phh1. Wis4 is synonymous with Wak1 and Wik1.
